Organism: Rattus norvegicus
Source: CORUM 5.0

Subunits:
- Camk2a
- Grin2b

Complex: Camk2a-Grin2b complex